Possible Homo sapiens genes, matched automatically to the figure's text: NR2C2, IKBKB, CHUK, IKBKG, MYD88, TLR4, IRF6, NFKB1, NFKB2, REL, RELA, RELB, NFKBIA

Caption: Proposed scheme of the intracellular pathways involved in lipopolysaccharide (LPS)-induced activation of canonical NF-κB pathway. LPS treatment results in activation of the toll-like receptor (TLR)-4 signal transduction and myeloid differentiation primary response (MyD)88-dependent signaling cascade. Activation of TLR-4/MyD88 signal transduction pathway leads to the activation of IL-1 receptor-associated kinase (IRAK)-4 and phosphorylation of transforming growth factor-β–activating kinase (TAK)-1, leading to the activation of canonical NF-κB pathway of both inhibitory κ B (IκB) kinases (IKKs), IKK-α and IKK-β, which further leads to degradation of IκB-α and nuclear translocation of NF-κB p65/p50. The activation of TAK-1 and canonical NF-κB p65/p50 causes up-regulation of myosin light chain kinase (MLCK) gene and protein expression, ultimately increasing tight junction (TJ) permeability in vitro and in vivo.
Paper: Lipopolysaccharide-Induced Increase in Intestinal Permeability Is Mediated by TAK-1 Activation of IKK and MLCK/MYLK Gene. Meghali Nighot, et al. Am J Pathol. 2019 Apr;189(4):797-812. PMC6446229, F12
Pathway figure: Proposed scheme of the intracellular pathways involved in lipopolysaccharide (LPS)-induced activation of canonical NFKB pathway
